Caption: Potential strategies to hamper lymphoaccumulation by targeting defective T cell apoptosis in animal models of Crohn's disease. (A) Interleukin 12 (IL-12), produced by macrophages (M) in response to putative environmental factors, promotes differentiation of Th1 cells, which in turn upregulate macrophage IL-12 synthesis by releasing interferon γ (IFN-γ). Antibodies to IL-12 exert their therapeutic properties by reinduction of T cell apoptosis. (B) Soluble receptor of interleukin 6 (sIL-6R), released by macrophages, may complex with IL-6 and stimulate gp130 on the T cell surface, leading to a STAT-3 dependent cascade of antiapoptotic genes (Bcl-2 and Bcl-xL) and then to apoptosis resistance. Antibodies to IL-6R prevent this antiapoptotic pathway. (C) Tolerance induction following oral antigen administration may result in T cell production of transforming growth factor β (TGF-β) which mediates apoptotic deletion of T cells thus avoiding lymphoaccumulation.
Paper: Surviving too long in Crohn's disease. S DI, et al. Gut. 2001 Jul;49(1):6-8. PMC1728362, F1
Pathway figure: Potential strategies to hamper lymphoaccumulation by targeting defective T cell apoptosis in animal models of Crohn's disease
